Reaction: PMF [side 1] + trigalacturonate [side 1] = PMF [side 2] + trigalacturonate [side 2]
Mass and charge balanced. Transport between compartments.
Compounds:
- PMF (MNXM01; mnx:PMF), H, charge 1, SMILES [H+]
- trigalacturonate (MNXM169296; metacycM:CPD-10309), C18H21O18, charge -3, SMILES O=C([O-])C1=C[C@H](O)[C@@H](O)[C@@H](O[C@@H]2[C@H](O)[C@@H](O)[C@@H](O[C@@H]3[C@H](O)[C@@H](O)C(O)O[C@@H]3C(=O)[O-])O[C@@H]2C(=O)[O-])O1

The same reaction in each source database:
- ModelSEED: H+ [outside] + trigalacturonate [outside] = H+ [inside] + trigalacturonate [inside]

Names: TRANS-RXNAVI-26524.ce.brachyexp.CPD-10309_CPD-10309

Source identifiers: ModelSEED rxn29555
MetaNetX MNXR178842
